Pathway figure: Regulation of thyroid cancer stem cell (CSC) self-renewal by the sonic hedgehog (Shh) pathway
Paper: Sonic Hedgehog Signaling in Thyroid Cancer. Xiulong Xu, et al. Front Endocrinol (Lausanne). 2017;8:284. PMC5670164, F3
Candidate Homo sapiens genes, from OCR of the figure and alias matching: SHH, SMO, MTOR, GLI1, BMI1, CSF1, NANOG, KLF4, LIN28A

Caption: Regulation of thyroid cancer stem cell (CSC) self-renewal by the sonic hedgehog (Shh) pathway. Canonical or non-canonical Gli activation induces Snail expression. Gli1 and Snail may directly induce Bmi1 expression or indirectly induce Bmi1 expression through miRNAs, such as miR-128 or miR-218. Bmi1 is a master regulator that controls the expression of several stem cell-related genes, such as Sox2 and Nanog, and CSC self-renewal.
